DRG2: pathway-derived functional interactions
Reactome functional interaction network. Organism: Homo sapiens.

- DRG2 is acted on by [catalysis] JMJD7.
- DRG2 is functionally linked, without direction, to [same complex] RWDD1.